Relations of Homo sapiens PRRX1 in Comparative Toxicogenomics Database, through Pathway Commons
Pathway Commons computed the links between genes from records about chemicals. Many just mean that two genes share a chemical or a treatment in the cited papers.

PRRX1 has its expression controlled by NOG [PMID 27188386].
PRRX1 is affected by 4,4'-sulfonyldiphenol [PMID 31601247]; 4-hydroxyphenyl retinamide [PMID 16570282]; 5-fluorouracil [PMID 24737281]; CGP 52608 [PMID 28238834]; N(alpha)-methyl-L-tryptophan [PMID 31054353]; S-(1,2-dichlorovinyl)-L-cysteine [PMID 35811015]; aflatoxin B1 [PMID 27153756, 30157460]; all-trans-retinoic acid [PMID 17045167]; benzo[a]pyrene [PMID 22316170, 22610609, 27901495, 30157460]; benzo[a]pyrene diol epoxide I [PMID 20382639]; bisphenol A [PMID 31601247]; cobalt dichloride [PMID 19376846]; crocidolite asbestos [PMID 24160326]; dorsomorphin [PMID 27188386]; doxorubicin [PMID 29803840]; entinostat [PMID 26272509, 27188386]; ethyl methanesulfonate [PMID 23649840]; ethylparaben [PMID 37690743]; fulvestrant [PMID 31601247]; hydrogen peroxide [PMID 18951874]; hydroquinone O-beta-D-glucopyranoside [PMID 17103032]; indometacin [PMID 24737281]; kojic acid [PMID 16595896]; lipopolysaccharide [PMID 35811015]; medroxyprogesterone acetate [PMID 20843944].
PRRX1 is affected by methyl methanesulfonate [PMID 23649840]; methylmercury chloride [PMID 28001369]; methylparaben [PMID 31745603]; p-chloromercuribenzoic acid [PMID 26272509]; panobinostat [PMID 26272509, 27188386]; paracetamol [PMID 26690555]; phenylmercury acetate [PMID 26272509, 27188386]; progesterone [PMID 21795739]; rofecoxib [PMID 17070997]; sulindac sulfide [PMID 16184548]; sunitinib [PMID 31533062]; temozolomide [PMID 31758290]; trichostatin A [PMID 24935251]; triclosan [PMID 30510588]; valproic acid [PMID 17292431, 23179753, 24896083, 24935251, 25979313, 28001369].
PRRX1 is in a complex with RORA.